Organism: Acidovorax sp. (strain JS42)

Member: D-alanine--D-alanine ligase, gene ddl (Ajs_3668), UniProt A1WC04, EC 6.3.2.4
  2 D-alanine + ATP = D-alanyl-D-alanine + ADP + phosphate + H(+) [RHEA:11224]
  Cofactors: Mg(2+), Mn(2+)
  Location: Cytoplasm
  Function: Cell wall formation.
  Evidence for the pathway: by sequence model
Member: Phospho-N-acetylmuramoyl-pentapeptide-transferase, gene mraY (Ajs_3673), UniProt A1WC09, EC 2.7.8.13
  UDP-N-acetyl-alpha-D-muramoyl-L-alanyl-gamma-D-glutamyl-meso-2,6-diaminopimeloyl-D-alanyl-D-alanine + di-trans,octa-cis-undecaprenyl phosphate = di-trans,octa-cis-undecaprenyl diphospho-N-acetyl-alpha-D-muramoyl-L-alanyl-D-glutamyl-meso-2,6-diaminopimeloyl-D-alanyl-D-alanine + UMP [RHEA:28386]
  Cofactors: Mg(2+)
  Location: Cell inner membrane; Multi-pass membrane protein
  Evidence for the pathway: by sequence model
Member: UDP-N-acetylmuramate--L-alanine ligase, gene murC (Ajs_3669), UniProt A1WC05, EC 6.3.2.8
  UDP-N-acetyl-alpha-D-muramate + L-alanine + ATP = UDP-N-acetyl-alpha-D-muramoyl-L-alanine + ADP + phosphate + H(+) [RHEA:23372]
  Location: Cytoplasm
  Function: Cell wall formation.
  Evidence for the pathway: by sequence model
Member: UDP-N-acetylmuramoyl-L-alanyl-D-glutamate--2,6-diaminopimelate ligase, gene murE (Ajs_3675), UniProt A1WC11, EC 6.3.2.13
  UDP-N-acetyl-alpha-D-muramoyl-L-alanyl-D-glutamate + meso-2,6-diaminopimelate + ATP = UDP-N-acetyl-alpha-D-muramoyl-L-alanyl-gamma-D-glutamyl-meso-2,6-diaminopimelate + ADP + phosphate + H(+) [RHEA:23676]
  Cofactors: Mg(2+)
  Location: Cytoplasm
  Evidence for the pathway: by sequence model
Member: UDP-N-acetylglucosamine--N-acetylmuramyl-(pentapeptide) pyrophosphoryl-undecaprenol N-acetylglucosamine transferase, gene murG (Ajs_3670), UniProt A1WC06, EC 2.4.1.227
  di-trans,octa-cis-undecaprenyl diphospho-N-acetyl-alpha-D-muramoyl-L-alanyl-D-glutamyl-meso-2,6-diaminopimeloyl-D-alanyl-D-alanine + UDP-N-acetyl-alpha-D-glucosamine = di-trans,octa-cis-undecaprenyl diphospho-[N-acetyl-alpha-D-glucosaminyl-(1->4)]-N-acetyl-alpha-D-muramoyl-L-alanyl-D-glutamyl-meso-2,6-diaminopimeloyl-D-alanyl-D-alanine + UDP + H(+) [RHEA:31227]
  Location: Cell inner membrane; Peripheral membrane protein; Cytoplasmic side
  Evidence for the pathway: by sequence model

Pathway: peptidoglycan biosynthesis (cell wall biogenesis) in Acidovorax sp. (strain JS42).
